2-Hydroxybenzaldehyde
Organism: Homo sapiens

Receptors in cell-cell communication lists:
AR (Androgen receptor): listed by MetaLinksDB; metabolite binding; score 800